One subsystem of OptFlux repository model iWV1314, a genome-scale metabolic model of an organism that the file does not name: 67 reactions and 17 genes.

- phosphatidylethanolamines_C7H12NO8PR2 => ethanolamine phosphate_C2H8NO4P + diglycerides_C5H6O5R2 in the cytosol. Phospholipase C (EC 3.1.4.3), encoded by AO090005001097.
- phosphatidylglycerol_C8H13O10PR2 + diglycerides_C5H6O5R2 => lysophosphatidylglycerol + triglycerides_C6H5O6R3 in the cytosol. Phospholipid diacylglycerol acyltransferase (EC 2.3.1.158), encoded by AO090003000514.
- H2O_H2O + acyl-carrier protein_HSR + triglycerides_C6H5O6R3 => acyl-[acp]_C3H4OSR2 + diglycerides_C5H6O5R2 in the cytosol. Triacylglycerol lipase (EC 3.1.1.3), encoded by AO090011000353.
- H2O_H2O + acyl-carrier protein_HSR + diglycerides_C5H6O5R2 => 1-monoglycerides_C4H7O4R + acyl-[acp]_C3H4OSR2 in the cytosol. Triacylglycerol lipase (EC 3.1.1.3), encoded by AO090005000837.
- H2O_H2O + acyl-carrier protein_HSR + diglycerides_C5H6O5R2 => 1-monoglycerides_C4H7O4R + acyl-[acp]_C3H4OSR2 in the cytosol. Triacylglycerol lipase (EC 3.1.1.3), encoded by AO090026000395.
- H2O_H2O + acyl-carrier protein_HSR + diglycerides_C5H6O5R2 => 1-monoglycerides_C4H7O4R + acyl-[acp]_C3H4OSR2 in the cytosol. Triacylglycerol lipase (EC 3.1.1.3), encoded by AO090012000766.
- H2O_H2O + acyl-carrier protein_HSR + diglycerides_C5H6O5R2 => 1-monoglycerides_C4H7O4R + acyl-[acp]_C3H4OSR2 in the cytosol. Triacylglycerol lipase (EC 3.1.1.3), encoded by AO090102000588.
- H2O_H2O + acyl-carrier protein_HSR + diglycerides_C5H6O5R2 => 1-monoglycerides_C4H7O4R + acyl-[acp]_C3H4OSR2 in the cytosol. Triacylglycerol lipase (EC 3.1.1.3), encoded by AO090103000036.
- H2O_H2O + acyl-carrier protein_HSR + diglycerides_C5H6O5R2 => 1-monoglycerides_C4H7O4R + acyl-[acp]_C3H4OSR2 in the cytosol. Triacylglycerol lipase (EC 3.1.1.3), encoded by AO090001000143.
- H2O_H2O + acyl-carrier protein_HSR + diglycerides_C5H6O5R2 => 1-monoglycerides_C4H7O4R + acyl-[acp]_C3H4OSR2 in the cytosol. Triacylglycerol lipase (EC 3.1.1.3), encoded by AO090120000164.
- H2O_H2O + acyl-carrier protein_HSR + diglycerides_C5H6O5R2 => 1-monoglycerides_C4H7O4R + acyl-[acp]_C3H4OSR2 in the cytosol. Triacylglycerol lipase (EC 3.1.1.3), encoded by AO090003001432.
- H2O_H2O + acyl-carrier protein_HSR + diglycerides_C5H6O5R2 => 1-monoglycerides_C4H7O4R + acyl-[acp]_C3H4OSR2 in the cytosol. Triacylglycerol lipase (EC 3.1.1.3), encoded by AO090701000542.
- H2O_H2O + acyl-carrier protein_HSR + diglycerides_C5H6O5R2 => 1-monoglycerides_C4H7O4R + acyl-[acp]_C3H4OSR2 in the cytosol. Triacylglycerol lipase (EC 3.1.1.3), encoded by AO090701000644.
- UDP-D-galactose_C15H24N2O17P2 + diglycerides_C5H6O5R2 <=> 1,2-diacyl-3-beta-D-galactosyl-sn-glycerol_C11H16O10R2 + UDP_C9H14N2O12P2 in the cytosol. UDPgalactose 1,2-diacylglycerol 3-beta-D-galactosyltransferase (EC 2.4.1.46), no gene assigned.
- 1,2-diacyl-3-beta-D-galactosyl-sn-glycerol_C11H16O10R2 + UDP-D-galactose_C15H24N2O17P2 <=> digalactosyl diglyceride + UDP_C9H14N2O12P2 in the cytosol. Galactolipid galactosyltransferase (EC 2.4.1.184), no gene assigned.
- phosphatidylcholines_C10H19NO8PR2 + diglycerides_C5H6O5R2 => lysophosphatidylcholine_C10H22NO7P + triglycerides_C6H5O6R3 in the cytosol. Phospholipid diacylglycerol acyltransferase (EC 2.3.1.158), encoded by AO090003000514.
- H2O_H2O + acyl-carrier protein_HSR + triglycerides_C6H5O6R3 => acyl-[acp]_C3H4OSR2 + diglycerides_C5H6O5R2 in the cytosol. Triacylglycerol lipase (EC 3.1.1.3), encoded by AO090102000588.
- phosphatidylethanolamines_C7H12NO8PR2 + diglycerides_C5H6O5R2 => L-lysophosphatidylethanolamine + triglycerides_C6H5O6R3 in the cytosol. Phospholipid diacylglycerol acyltransferase (EC 2.3.1.158), encoded by AO090003000514.
- H2O_H2O + acyl-carrier protein_HSR + triglycerides_C6H5O6R3 => acyl-[acp]_C3H4OSR2 + diglycerides_C5H6O5R2 in the cytosol. Triacylglycerol lipase (EC 3.1.1.3), encoded by AO090701000542.
- phosphatidylamine + diglycerides_C5H6O5R2 => lysophosphatidylamine + triglycerides_C6H5O6R3 in the cytosol. Phospholipid diacylglycerol acyltransferase (EC 2.3.1.158), encoded by AO090003000514.
- H2O_H2O + acyl-carrier protein_HSR + triglycerides_C6H5O6R3 => acyl-[acp]_C3H4OSR2 + diglycerides_C5H6O5R2 in the cytosol. Triacylglycerol lipase (EC 3.1.1.3), encoded by AO090012000766.
- phosphatidylserine_C8H12NO10PR2 + diglycerides_C5H6O5R2 => lysophosphatidylserine + triglycerides_C6H5O6R3 in the cytosol. Phospholipid diacylglycerol acyltransferase (EC 2.3.1.158), encoded by AO090003000514.
- H2O_H2O + acyl-carrier protein_HSR + triglycerides_C6H5O6R3 => acyl-[acp]_C3H4OSR2 + diglycerides_C5H6O5R2 in the cytosol. Triacylglycerol lipase (EC 3.1.1.3), encoded by AO090001000143.
- phosphatidyl-N-dimethylethanolamine_C9H16NO8PR2 + diglycerides_C5H6O5R2 => lysophosphatidyl-N-dimethylethanolamine + triglycerides_C6H5O6R3 in the cytosol. Phospholipid diacylglycerol acyltransferase (EC 2.3.1.158), encoded by AO090003000514.
- H2O_H2O + acyl-carrier protein_HSR + triglycerides_C6H5O6R3 => acyl-[acp]_C3H4OSR2 + diglycerides_C5H6O5R2 in the cytosol. Triacylglycerol lipase (EC 3.1.1.3), encoded by AO090103000036.
- phosphatidyl-N-methylethanolamines_C8H14NO8PR2 + diglycerides_C5H6O5R2 => lysophosphatidyl-N-methylethanolamine + triglycerides_C6H5O6R3 in the cytosol. Phospholipid diacylglycerol acyltransferase (EC 2.3.1.158), encoded by AO090003000514.
- H2O_H2O + acyl-carrier protein_HSR + triglycerides_C6H5O6R3 => acyl-[acp]_C3H4OSR2 + diglycerides_C5H6O5R2 in the cytosol. Triacylglycerol lipase (EC 3.1.1.3), encoded by ZY080376.
- H2O_H2O + acyl-carrier protein_HSR + diglycerides_C5H6O5R2 => 1-monoglycerides_C4H7O4R + acyl-[acp]_C3H4OSR2 in the cytosol. Triacylglycerol lipase (EC 3.1.1.3), encoded by ZY080376.
- H2O_H2O + acyl-carrier protein_HSR + diglycerides_C5H6O5R2 => 1-monoglycerides_C4H7O4R + acyl-[acp]_C3H4OSR2 in the cytosol. Triacylglycerol lipase (EC 3.1.1.3), encoded by ZY111292.
- long-chain acyl-CoAs + diglycerides_C5H6O5R2 => coenzyme A_C21H36N7O16P3S + triglycerides_C6H5O6R3 in the cytosol. Diacylglycerol O-acyltransferase (EC 2.3.1.20), encoded by AO090011000863.
- H2O_H2O + acyl-carrier protein_HSR + triglycerides_C6H5O6R3 => acyl-[acp]_C3H4OSR2 + diglycerides_C5H6O5R2 in the cytosol. Triacylglycerol lipase (EC 3.1.1.3), encoded by AO090701000644.
- H2O_H2O + diglycerides_C5H6O5R2 => 2.3362 linolenoyl-[acp]_C18H29OSR + 0.471 palmitoyl-[acp]_C16H31OSR + 1-monoglycerides_C4H7O4R + 0.0242 hexadecenoyl-[acp]_C16H29OSR + 0.1499 octadecatrienoyl-[acp]_C18H29OSR + 0.1535 stearoyl-[acp]_C18H35OSR + 0.5328 oleoyl-[acp]_C18H33OSR in the cytosol. Triacylglycerol lipase (EC 3.1.1.3), encoded by ZY111292.
- 2.3362 linolenoyl-[acp]_C18H29OSR + 0.471 palmitoyl-[acp]_C16H31OSR + 0.0242 hexadecenoyl-[acp]_C16H29OSR + 0.1499 octadecatrienoyl-[acp]_C18H29OSR + 0.1535 stearoyl-[acp]_C18H35OSR + diglycerides_C5H6O5R2 + 0.5328 oleoyl-[acp]_C18H33OSR => acyl-carrier protein_HSR + triglycerides_C6H5O6R3 in the cytosol. Diacylglycerol O-acyltransferase (EC 2.3.1.20), encoded by AO090011000863.
- H2O_H2O + acyl-carrier protein_HSR + triglycerides_C6H5O6R3 => acyl-[acp]_C3H4OSR2 + diglycerides_C5H6O5R2 in the cytosol. Triacylglycerol lipase (EC 3.1.1.3), encoded by AO090026000395.
- H2O_H2O + diglycerides_C5H6O5R2 => 2.3362 linolenoyl-[acp]_C18H29OSR + 0.471 palmitoyl-[acp]_C16H31OSR + 1-monoglycerides_C4H7O4R + 0.0242 hexadecenoyl-[acp]_C16H29OSR + 0.1499 octadecatrienoyl-[acp]_C18H29OSR + 0.1535 stearoyl-[acp]_C18H35OSR + 0.5328 oleoyl-[acp]_C18H33OSR in the cytosol. Triacylglycerol lipase (EC 3.1.1.3), encoded by ZY080376.
- H2O_H2O + diglycerides_C5H6O5R2 => 2.3362 linolenoyl-[acp]_C18H29OSR + 0.471 palmitoyl-[acp]_C16H31OSR + 1-monoglycerides_C4H7O4R + 0.0242 hexadecenoyl-[acp]_C16H29OSR + 0.1499 octadecatrienoyl-[acp]_C18H29OSR + 0.1535 stearoyl-[acp]_C18H35OSR + 0.5328 oleoyl-[acp]_C18H33OSR in the cytosol. Triacylglycerol lipase (EC 3.1.1.3), encoded by AO090701000644.
- H2O_H2O + diglycerides_C5H6O5R2 => 2.3362 linolenoyl-[acp]_C18H29OSR + 0.471 palmitoyl-[acp]_C16H31OSR + 1-monoglycerides_C4H7O4R + 0.0242 hexadecenoyl-[acp]_C16H29OSR + 0.1499 octadecatrienoyl-[acp]_C18H29OSR + 0.1535 stearoyl-[acp]_C18H35OSR + 0.5328 oleoyl-[acp]_C18H33OSR in the cytosol. Triacylglycerol lipase (EC 3.1.1.3), encoded by AO090001000143.
- H2O_H2O + diglycerides_C5H6O5R2 => 2.3362 linolenoyl-[acp]_C18H29OSR + 0.471 palmitoyl-[acp]_C16H31OSR + 1-monoglycerides_C4H7O4R + 0.0242 hexadecenoyl-[acp]_C16H29OSR + 0.1499 octadecatrienoyl-[acp]_C18H29OSR + 0.1535 stearoyl-[acp]_C18H35OSR + 0.5328 oleoyl-[acp]_C18H33OSR in the cytosol. Triacylglycerol lipase (EC 3.1.1.3), encoded by AO090103000036.
- H2O_H2O + acyl-carrier protein_HSR + diglycerides_C5H6O5R2 => 1-monoglycerides_C4H7O4R + acyl-[acp]_C3H4OSR2 in the cytosol. Triacylglycerol lipase (EC 3.1.1.3), encoded by AO090011000353.
- H2O_H2O + diglycerides_C5H6O5R2 => 2.3362 linolenoyl-[acp]_C18H29OSR + 0.471 palmitoyl-[acp]_C16H31OSR + 1-monoglycerides_C4H7O4R + 0.0242 hexadecenoyl-[acp]_C16H29OSR + 0.1499 octadecatrienoyl-[acp]_C18H29OSR + 0.1535 stearoyl-[acp]_C18H35OSR + 0.5328 oleoyl-[acp]_C18H33OSR in the cytosol. Triacylglycerol lipase (EC 3.1.1.3), encoded by AO090701000542.
- H2O_H2O + diglycerides_C5H6O5R2 => 2.3362 linolenoyl-[acp]_C18H29OSR + 0.471 palmitoyl-[acp]_C16H31OSR + 1-monoglycerides_C4H7O4R + 0.0242 hexadecenoyl-[acp]_C16H29OSR + 0.1499 octadecatrienoyl-[acp]_C18H29OSR + 0.1535 stearoyl-[acp]_C18H35OSR + 0.5328 oleoyl-[acp]_C18H33OSR in the cytosol. Triacylglycerol lipase (EC 3.1.1.3), encoded by AO090011000353.
- H2O_H2O + diglycerides_C5H6O5R2 => 2.3362 linolenoyl-[acp]_C18H29OSR + 0.471 palmitoyl-[acp]_C16H31OSR + 1-monoglycerides_C4H7O4R + 0.0242 hexadecenoyl-[acp]_C16H29OSR + 0.1499 octadecatrienoyl-[acp]_C18H29OSR + 0.1535 stearoyl-[acp]_C18H35OSR + 0.5328 oleoyl-[acp]_C18H33OSR in the cytosol. Triacylglycerol lipase (EC 3.1.1.3), encoded by AO090102000588.
- H2O_H2O + diglycerides_C5H6O5R2 => 2.3362 linolenoyl-[acp]_C18H29OSR + 0.471 palmitoyl-[acp]_C16H31OSR + 1-monoglycerides_C4H7O4R + 0.0242 hexadecenoyl-[acp]_C16H29OSR + 0.1499 octadecatrienoyl-[acp]_C18H29OSR + 0.1535 stearoyl-[acp]_C18H35OSR + 0.5328 oleoyl-[acp]_C18H33OSR in the cytosol. Triacylglycerol lipase (EC 3.1.1.3), encoded by AO090012000766.
- H2O_H2O + diglycerides_C5H6O5R2 => 2.3362 linolenoyl-[acp]_C18H29OSR + 0.471 palmitoyl-[acp]_C16H31OSR + 1-monoglycerides_C4H7O4R + 0.0242 hexadecenoyl-[acp]_C16H29OSR + 0.1499 octadecatrienoyl-[acp]_C18H29OSR + 0.1535 stearoyl-[acp]_C18H35OSR + 0.5328 oleoyl-[acp]_C18H33OSR in the cytosol. Triacylglycerol lipase (EC 3.1.1.3), encoded by AO090005000837.
- H2O_H2O + diglycerides_C5H6O5R2 => 2.3362 linolenoyl-[acp]_C18H29OSR + 0.471 palmitoyl-[acp]_C16H31OSR + 1-monoglycerides_C4H7O4R + 0.0242 hexadecenoyl-[acp]_C16H29OSR + 0.1499 octadecatrienoyl-[acp]_C18H29OSR + 0.1535 stearoyl-[acp]_C18H35OSR + 0.5328 oleoyl-[acp]_C18H33OSR in the cytosol. Triacylglycerol lipase (EC 3.1.1.3), encoded by AO090026000395.
- H2O_H2O + diglycerides_C5H6O5R2 => 2.3362 linolenoyl-[acp]_C18H29OSR + 0.471 palmitoyl-[acp]_C16H31OSR + 1-monoglycerides_C4H7O4R + 0.0242 hexadecenoyl-[acp]_C16H29OSR + 0.1499 octadecatrienoyl-[acp]_C18H29OSR + 0.1535 stearoyl-[acp]_C18H35OSR + 0.5328 oleoyl-[acp]_C18H33OSR in the cytosol. Triacylglycerol lipase (EC 3.1.1.3), encoded by AO090120000164.
- H2O_H2O + diglycerides_C5H6O5R2 => 2.3362 linolenoyl-[acp]_C18H29OSR + 0.471 palmitoyl-[acp]_C16H31OSR + 1-monoglycerides_C4H7O4R + 0.0242 hexadecenoyl-[acp]_C16H29OSR + 0.1499 octadecatrienoyl-[acp]_C18H29OSR + 0.1535 stearoyl-[acp]_C18H35OSR + 0.5328 oleoyl-[acp]_C18H33OSR in the cytosol. Triacylglycerol lipase (EC 3.1.1.3), encoded by AO090003001432.
- H2O_H2O + acyl-carrier protein_HSR + triglycerides_C6H5O6R3 => acyl-[acp]_C3H4OSR2 + diglycerides_C5H6O5R2 in the cytosol. Triacylglycerol lipase (EC 3.1.1.3), encoded by AO090005000837.
- H2O_H2O + acyl-carrier protein_HSR + triglycerides_C6H5O6R3 => acyl-[acp]_C3H4OSR2 + diglycerides_C5H6O5R2 in the cytosol. Triacylglycerol lipase (EC 3.1.1.3), encoded by AO090003001432.
- H2O_H2O + acyl-carrier protein_HSR + triglycerides_C6H5O6R3 => acyl-[acp]_C3H4OSR2 + diglycerides_C5H6O5R2 in the cytosol. Triacylglycerol lipase (EC 3.1.1.3), encoded by AO090120000164.
- H2O_H2O + acyl-carrier protein_HSR + triglycerides_C6H5O6R3 => acyl-[acp]_C3H4OSR2 + diglycerides_C5H6O5R2 in the cytosol. Triacylglycerol lipase (EC 3.1.1.3), encoded by ZY111292.
- H2O_H2O + triglycerides_C6H5O6R3 => 2.3362 linolenoyl-[acp]_C18H29OSR + 0.471 palmitoyl-[acp]_C16H31OSR + 0.0242 hexadecenoyl-[acp]_C16H29OSR + 0.1499 octadecatrienoyl-[acp]_C18H29OSR + 0.1535 stearoyl-[acp]_C18H35OSR + diglycerides_C5H6O5R2 + 0.5328 oleoyl-[acp]_C18H33OSR in the cytosol. Triacylglycerol lipase (EC 3.1.1.3), encoded by ZY111292.
- H2O_H2O + triglycerides_C6H5O6R3 => 2.3362 linolenoyl-[acp]_C18H29OSR + 0.471 palmitoyl-[acp]_C16H31OSR + 0.0242 hexadecenoyl-[acp]_C16H29OSR + 0.1499 octadecatrienoyl-[acp]_C18H29OSR + 0.1535 stearoyl-[acp]_C18H35OSR + diglycerides_C5H6O5R2 + 0.5328 oleoyl-[acp]_C18H33OSR in the cytosol. Triacylglycerol lipase (EC 3.1.1.3), encoded by ZY080376.
- H2O_H2O + triglycerides_C6H5O6R3 => 2.3362 linolenoyl-[acp]_C18H29OSR + 0.471 palmitoyl-[acp]_C16H31OSR + 0.0242 hexadecenoyl-[acp]_C16H29OSR + 0.1499 octadecatrienoyl-[acp]_C18H29OSR + 0.1535 stearoyl-[acp]_C18H35OSR + diglycerides_C5H6O5R2 + 0.5328 oleoyl-[acp]_C18H33OSR in the cytosol. Triacylglycerol lipase (EC 3.1.1.3), encoded by AO090701000542.
- H2O_H2O + triglycerides_C6H5O6R3 => 2.3362 linolenoyl-[acp]_C18H29OSR + 0.471 palmitoyl-[acp]_C16H31OSR + 0.0242 hexadecenoyl-[acp]_C16H29OSR + 0.1499 octadecatrienoyl-[acp]_C18H29OSR + 0.1535 stearoyl-[acp]_C18H35OSR + diglycerides_C5H6O5R2 + 0.5328 oleoyl-[acp]_C18H33OSR in the cytosol. Triacylglycerol lipase (EC 3.1.1.3), encoded by AO090012000766.
- H2O_H2O + triglycerides_C6H5O6R3 => 2.3362 linolenoyl-[acp]_C18H29OSR + 0.471 palmitoyl-[acp]_C16H31OSR + 0.0242 hexadecenoyl-[acp]_C16H29OSR + 0.1499 octadecatrienoyl-[acp]_C18H29OSR + 0.1535 stearoyl-[acp]_C18H35OSR + diglycerides_C5H6O5R2 + 0.5328 oleoyl-[acp]_C18H33OSR in the cytosol. Triacylglycerol lipase (EC 3.1.1.3), encoded by AO090102000588.
- H2O_H2O + triglycerides_C6H5O6R3 => 2.3362 linolenoyl-[acp]_C18H29OSR + 0.471 palmitoyl-[acp]_C16H31OSR + 0.0242 hexadecenoyl-[acp]_C16H29OSR + 0.1499 octadecatrienoyl-[acp]_C18H29OSR + 0.1535 stearoyl-[acp]_C18H35OSR + diglycerides_C5H6O5R2 + 0.5328 oleoyl-[acp]_C18H33OSR in the cytosol. Triacylglycerol lipase (EC 3.1.1.3), encoded by AO090005000837.
- H2O_H2O + triglycerides_C6H5O6R3 => 2.3362 linolenoyl-[acp]_C18H29OSR + 0.471 palmitoyl-[acp]_C16H31OSR + 0.0242 hexadecenoyl-[acp]_C16H29OSR + 0.1499 octadecatrienoyl-[acp]_C18H29OSR + 0.1535 stearoyl-[acp]_C18H35OSR + diglycerides_C5H6O5R2 + 0.5328 oleoyl-[acp]_C18H33OSR in the cytosol. Triacylglycerol lipase (EC 3.1.1.3), encoded by AO090026000395.
- H2O_H2O + triglycerides_C6H5O6R3 => 2.3362 linolenoyl-[acp]_C18H29OSR + 0.471 palmitoyl-[acp]_C16H31OSR + 0.0242 hexadecenoyl-[acp]_C16H29OSR + 0.1499 octadecatrienoyl-[acp]_C18H29OSR + 0.1535 stearoyl-[acp]_C18H35OSR + diglycerides_C5H6O5R2 + 0.5328 oleoyl-[acp]_C18H33OSR in the cytosol. Triacylglycerol lipase (EC 3.1.1.3), encoded by AO090120000164.
- H2O_H2O + triglycerides_C6H5O6R3 => 2.3362 linolenoyl-[acp]_C18H29OSR + 0.471 palmitoyl-[acp]_C16H31OSR + 0.0242 hexadecenoyl-[acp]_C16H29OSR + 0.1499 octadecatrienoyl-[acp]_C18H29OSR + 0.1535 stearoyl-[acp]_C18H35OSR + diglycerides_C5H6O5R2 + 0.5328 oleoyl-[acp]_C18H33OSR in the cytosol. Triacylglycerol lipase (EC 3.1.1.3), encoded by AO090003001432.
- H2O_H2O + triglycerides_C6H5O6R3 => 2.3362 linolenoyl-[acp]_C18H29OSR + 0.471 palmitoyl-[acp]_C16H31OSR + 0.0242 hexadecenoyl-[acp]_C16H29OSR + 0.1499 octadecatrienoyl-[acp]_C18H29OSR + 0.1535 stearoyl-[acp]_C18H35OSR + diglycerides_C5H6O5R2 + 0.5328 oleoyl-[acp]_C18H33OSR in the cytosol. Triacylglycerol lipase (EC 3.1.1.3), encoded by AO090103000036.
- H2O_H2O + triglycerides_C6H5O6R3 => 2.3362 linolenoyl-[acp]_C18H29OSR + 0.471 palmitoyl-[acp]_C16H31OSR + 0.0242 hexadecenoyl-[acp]_C16H29OSR + 0.1499 octadecatrienoyl-[acp]_C18H29OSR + 0.1535 stearoyl-[acp]_C18H35OSR + diglycerides_C5H6O5R2 + 0.5328 oleoyl-[acp]_C18H33OSR in the cytosol. Triacylglycerol lipase (EC 3.1.1.3), encoded by AO090001000143.
- H2O_H2O + triglycerides_C6H5O6R3 => 2.3362 linolenoyl-[acp]_C18H29OSR + 0.471 palmitoyl-[acp]_C16H31OSR + 0.0242 hexadecenoyl-[acp]_C16H29OSR + 0.1499 octadecatrienoyl-[acp]_C18H29OSR + 0.1535 stearoyl-[acp]_C18H35OSR + diglycerides_C5H6O5R2 + 0.5328 oleoyl-[acp]_C18H33OSR in the cytosol. Triacylglycerol lipase (EC 3.1.1.3), encoded by AO090701000644.
- H2O_H2O + triglycerides_C6H5O6R3 => 2.3362 linolenoyl-[acp]_C18H29OSR + 0.471 palmitoyl-[acp]_C16H31OSR + 0.0242 hexadecenoyl-[acp]_C16H29OSR + 0.1499 octadecatrienoyl-[acp]_C18H29OSR + 0.1535 stearoyl-[acp]_C18H35OSR + diglycerides_C5H6O5R2 + 0.5328 oleoyl-[acp]_C18H33OSR in the cytosol. Triacylglycerol lipase (EC 3.1.1.3), encoded by AO090011000353.
- phosphatidylethanolamines_C7H12NO8PR2 => ethanolamine phosphate_C2H8NO4P + diglycerides_C5H6O5R2 in the cytosol. Phospholipase C (EC 3.1.4.3), encoded by AO090103000073.
- phosphatidylcholines_C10H19NO8PR2 => choline phosphate_C5H14NO4P + diglycerides_C5H6O5R2 in the cytosol. Phospholipase C (EC 3.1.4.3), encoded by AO090005001097.
- phosphatidylcholines_C10H19NO8PR2 => choline phosphate_C5H14NO4P + diglycerides_C5H6O5R2 in the cytosol. Phospholipase C (EC 3.1.4.3), encoded by AO090103000073.

Genes: AO090005001097, AO090103000073, AO090003000514, AO090005000837, AO090026000395, AO090012000766, AO090102000588, AO090103000036, AO090001000143, AO090120000164, AO090003001432, AO090701000542, AO090701000644, ZY080376, ZY111292, AO090011000353, AO090011000863

Subsystem: Glycerolipid Metabolism